lycorine
Mesocricetus auratus, Comparative Toxicogenomics Database, MeSH C015330

Effects on cell and tissue processes:
- lycorine results in decreased viral genome replication, in Kidney, Fibroblasts, Cell Line (PMID 30918074)
- lycorine results in decreased viral life cycle, in Kidney, Fibroblasts, Cell Line (PMID 30918074)
